EC 3.4.24.20: peptidyl-Lys metalloendopeptidase

Reaction catalysed:
- Preferential cleavage in proteins: -Xaa-|-Lys- (in which Xaa may be Pro)
Other names: Armillaria mellea neutral proteinase
Comments:
- From the honey fungus Armillaria mellea.
- A similar specificity is shown by Myxobacter sp. AL-1 proteinase II (endoproteinase Lys-C).
- Formerly EC 3.4.99.30 and EC 3.4.99.32.
Class: Hydrolases (EC 3.-.-.-) > Acting on peptide bonds (peptidases) (EC 3.4.-.-) > Metalloendopeptidases (EC 3.4.24.-)
Cofactors recorded on its proteins: Zn(2+) (3)

Swiss-Prot proteins (3 in 3 organisms):
- Armillaria mellea (Honey mushroom) (Agaricus melleus): MEP (Q9Y7F7)
- Grifola frondosa (Maitake) (Polyporus frondosus): MEP (P81054)
- Pleurotus ostreatus (Oyster mushroom) (Agaricus ostreatus): MEP (P81055)
